Left side:
- a 2-acyl-6-(alpha-D-mannosyl-(1->4)-alpha-D-glucosaminyl)-1-(1-radyl,2-acyl-sn-glycero-3-phospho)-1D-myo-inositol [2-acyl-6-(α-D-mannosyl-(1→4)-α-D-glucosaminyl)-1-(1-radyl,2-acyl-sn-glycero-3-phospho)-1D-myo-inositol zwitterion]: CHEBI:143818; formula C23H37NO22PR3, charge 0; SMILES *OC[C@H](COP(=O)([O-])O[C@@H]1[C@H](OC(*)=O)[C@H](O)[C@@H](O)[C@H](O)[C@H]1O[C@H]1O[C@H](CO)[C@@H](O[C@H]2O[C@H](CO)[C@@H](O)[C@H](O)[C@@H]2O)[C@H](O)[C@H]1[NH3+])OC(*)=O
- a di-trans,poly-cis-dolichyl beta-D-mannosyl phosphate: POLYMER:19501; formula C26H46O9P(C5H8)n-1, charge (-1)(0)n-1; polymer of CHEBI:58211
Right side:
- a 2-acyl-6-[alpha-D-mannosyl-(1->6)-alpha-D-mannosyl-(1->4)-alpha-D-glucosaminyl]-1-(1-radyl,2-acyl-sn-glycero-3-phospho)-1D-myo-inositol [2-acyl-6-[α-D-mannosyl-(1→6)-α-D-mannosyl-(1→4)-α-D-glucosaminyl]-1-(1-radyl,2-acyl-sn-glycero-3-phospho)-1D-myo-inositol zwitterion]: CHEBI:144028; formula C29H47NO27PR3, charge 0; SMILES [1*]OC[C@@H](COP(=O)([O-])O[C@@H]1[C@H](OC([3*])=O)[C@H](O)[C@@H](O)[C@H](O)[C@H]1O[C@H]1O[C@H](CO)[C@@H](O[C@H]2O[C@H](CO[C@H]3O[C@H](CO)[C@@H](O)[C@H](O)[C@@H]3O)[C@@H](O)[C@H](O)[C@@H]2O)[C@H](O)[C@H]1[NH3+])OC([2*])=O
- a di-trans,poly-cis-dolichyl phosphate: POLYMER:19498; formula C20H35O4P(C5H8)n-1, charge (-2)(0)n-1; polymer of CHEBI:57683
- H(+) [hydron]: CHEBI:15378; formula H, charge 1; SMILES [H+]
Status: approved, chemically balanced.

Enzymes curated in Swiss-Prot (4 proteins, 4 organisms):
- Cricetulus griseus (Chinese hamster) (Cricetulus barabensis griseus): PIGV, GPI alpha-1,6-mannosyltransferase 2 (A0A8C2M425; physiological direction left-to-right; experimental; PMID:23694781)
- Homo sapiens (Human): PIGV, GPI alpha-1,6-mannosyltransferase 2 (Q9NUD9; physiological direction left-to-right; experimental; PMID:15623507)
- Mus musculus (Mouse): Pigv, GPI alpha-1,6-mannosyltransferase 2 (Q7TPN3; physiological direction left-to-right; by similarity)
- Rattus norvegicus (Rat): Pigv, GPI alpha-1,6-mannosyltransferase 2 (Q5KR61; physiological direction left-to-right; by similarity)

Literature: PMID:15623507

These participants make up RHEA:60488: a 2-acyl-6-(alpha-D-mannosyl-(1->4)-alpha-D-glucosaminyl)-1-(1-radyl,2-acyl-sn-glycero-3-phospho)-1D-myo-inositol + a di-trans,poly-cis-dolichyl beta-D-mannosyl phosphate = a 2-acyl-6-[alpha-D-mannosyl-(1->6)-alpha-D-mannosyl-(1->4)-alpha-D-glucosaminyl]-1-(1-radyl,2-acyl-sn-glycero-3-phospho)-1D-myo-inositol + a di-trans,poly-cis-dolichyl phosphate + H(+)
Cross-references: KEGG R12350
